Curated chemical-gene interactions, Comparative Toxicogenomics Database
Organism: Homo sapiens

The compound affects the localization of protein:
- AR (PMID 28478275)

Interactions in context:
- the compound binds to and results in increased activity of AR protein (PMID 28478275)

Compound: oxabolone cypionate (MeSH C094497)
